GDP-alpha-D-mannose biosynthesis in Pseudomonas fluorescens

Class: Nucleotide-sugar biosynthesis

Sub-pathway: alpha-D-mannose 1-phosphate from D-fructose 6-phosphate
Step 1 of 2: Alginate biosynthesis protein AlgA, gene algA, UniProt P59785, EC 5.3.1.8, 2.7.7.13
  D-mannose 6-phosphate = D-fructose 6-phosphate [RHEA:12356]
  alpha-D-mannose 1-phosphate + GTP + H(+) = GDP-alpha-D-mannose + diphosphate [RHEA:15229]
  Cofactors: Co(2+)

Sub-pathway: GDP-alpha-D-mannose from alpha-D-mannose 1-phosphate (GTP route)
Step 1 of 1: Alginate biosynthesis protein AlgA, gene algA, UniProt P59785, EC 5.3.1.8, 2.7.7.13
  D-mannose 6-phosphate = D-fructose 6-phosphate [RHEA:12356]
  alpha-D-mannose 1-phosphate + GTP + H(+) = GDP-alpha-D-mannose + diphosphate [RHEA:15229]
  Cofactors: Co(2+)
  Function: Produces a precursor for alginate polymerization. The alginate layer provides a protective barrier against host immune defenses and antibiotics.
